Organism: Arabidopsis thaliana
Assembly: Heterooctamer

Components:
- LSM4 (Sm-like protein LSM4, UniProt F4K4E3), 1 copy
- LSM6B (Sm-like protein LSM36B, UniProt O22823), 1 copy
- LSM2 (Sm-like protein LSM2, UniProt Q1H595), 1 copy
- LSM1B (Sm-like protein LSM1B, UniProt Q8LFL8), 1 copy
- PAT1H2 (Protein PAT1 homolog 2, UniProt Q94C98), 1 copy
- LSM5 (Sm-like protein LSM5, UniProt Q9FKB0), 1 copy
- LSM3A (Sm-like protein LSM3A, UniProt Q9LMN4), 1 copy
- LSM7 (Sm-like protein LSM7, UniProt Q9SI54), 1 copy

Evidence: biological system reconstruction evidence based on inference from background scientific knowledge used in manual assertion (ECO:0005547)
References: PMID 25603932, PMID 23620288, PMID 23221597

Complex: LSM1-7-PAT1 complex, variant LSM1B-LSM3A-LSM6B-PAT1H2
Complex Portal accession: CPX-1404

A cytoplasmic complex essential for P-body formation and deadenylation-dependent decapping of mRNA thereby regulating mRNA decay and subsequent degradation by the 5-to-3-prime pathway. Loss of LMS1 subunits leads to a range of severe developmental abnormalities.

Properties: Based on data from mammalian and yeast orthologues the LSM1-7 ring forms first and subsequently binds Pat1 and the relevant mRNA. Arabidopsis has 2 loci for LSM1, LSM3 & LSM6 each and 3 for PAT1 resulting in a large range of variants.

Gene Ontology: Lsm1-7-Pat1 complex (GO:1990726); mRNA binding (GO:0003729); deadenylation-dependent decapping of nuclear-transcribed mRNA (GO:0000290); P-body (GO:0000932)